Enzyme: SGK1 (serum/glucocorticoid regulated kinase 1)
Organism: Homo sapiens
Source: iPTMnet

Substrates (phosphorylation sites) (27):
- SLC9A3 (solute carrier family 9 member A3): S663 (neXtProt); PMID 15888551
- MAPT (microtubule associated protein tau): S214 (neXtProt); S214 (SIGNOR); S214 (UniProt); PMID 16982696
- KCNJ1 (potassium inwardly rectifying channel subfamily J member 1): S44 (UniProt); PMID 12684516
- WNK1 (WNK lysine deficient protein kinase 1): T60 (neXtProt); PMID 21355052
- NR3C1 (nuclear receptor subfamily 3 group C member 1): S203 (SIGNOR); S211 (SIGNOR); PMID 23650397
- EP300 (EP300 lysine acetyltransferase): S1834 (neXtProt); PMID 19088076
- NDRG2 (NDRG family member 2): S332 (SIGNOR); T330 (SIGNOR); T348 (SIGNOR); PMID 15461589
- FOXO1 (forkhead box O1): S256 (UniProt); S322 (UniProt); T24 (UniProt); PMID 10358075, 11980723
- MAPK1 (mitogen-activated protein kinase 1): S29 (neXtProt); S29 (UniProt); PMID 19447520
- FBXW7 (F-box and WD repeat domain containing 7): S227 (SIGNOR); S227 (UniProt); PMID 21147854
- MAP2K4 (mitogen-activated protein kinase kinase 4): S80 (neXtProt); PMID 17568772
- MDM2 (MDM2 proto-oncogene): S166 (neXtProt); S166 (UniProt); PMID 19756449, 19690332
- CHUK (component of inhibitor of nuclear factor kappa B kinase complex): T23 (neXtProt); S180 (UniProt); T23 (UniProt); PMID 19088076, 10485710
- GSK3A (glycogen synthase kinase 3 alpha): S21 (HPRD); PMID 11035810, 11749387, 11884598, 12054501, 18691976, 19413330
- MAP3K3 (mitogen-activated protein kinase kinase kinase 3): S166 (SIGNOR); S337 (SIGNOR); S166 (UniProt); S337 (UniProt); PMID 12761204, 12761205
- SLC2A4 (solute carrier family 2 member 4): S274 (UniProt); PMID 17382906
- HTT (huntingtin): S419 (SIGNOR); PMID 14725621
- SLC1A3 (solute carrier family 1 member 3): T482 (HPRD); PMID 12911626
- NEDD4L (NEDD4 like E3 ubiquitin protein ligase): S342 (HPRD); S428 (HPRD); S342 (neXtProt); S448 (neXtProt); S342 (SIGNOR); S448 (SIGNOR); S448 (UniProt); T367 (UniProt); PMID 11742982, 12911626, 18669648, 18691976, 18767875, 19413330, 19651622, 19664995, 20068231, 20166139, 20230923, 22301619 and 2 more
- CREB1 (cAMP responsive element binding protein 1): S133 (HPRD); S119 (HPRD); S119 (UniProt); PMID 15733869
- CDKN1B (cyclin dependent kinase inhibitor 1B): T157 (SIGNOR); T198 (SIGNOR); PMID 18570873
- SGK1 (serum/glucocorticoid regulated kinase 1): S422 (RLIMS-P); PMID 25384981
- FOXO3 (forkhead box O3): S253 (HPRD); S315 (HPRD); T32 (HPRD); S315 (neXtProt); T32 (neXtProt); S253 (SIGNOR); S315 (SIGNOR); T32 (SIGNOR); S315 (UniProt); PMID 11154281, 20068231, 10102273
- TBC1D4 (TBC1 domain family member 4): S318 (RLIMS-P); S588 (RLIMS-P); S751 (RLIMS-P); T568 (RLIMS-P); T642 (RLIMS-P); PMID 17617058
- NDRG1 (N-myc downstream regulated 1): S330 (neXtProt); T328 (neXtProt); T346 (neXtProt); T356 (neXtProt); T366 (neXtProt); S330 (SIGNOR); T346 (SIGNOR); T356 (SIGNOR); T366 (SIGNOR); S330 (UniProt); S332 (UniProt); S364 (UniProt); T328 (UniProt); T346 (UniProt); T356 (UniProt); T366 (UniProt); PMID 15461589, 20416281, 18787837, 24275569, 18669648
- BRAF (B-Raf proto-oncogene, serine/threonine kinase): S365 (HPRD); S364 (neXtProt); S365 (UniProt); PMID 10869359, 11410590, 18452278, 18669648, 19651622, 20058876, 20068231, 20230923
- MLLT3 (MLLT3 super elongation complex subunit): S446 (neXtProt); PMID 17332896
